Relations of Homo sapiens TOMM40L in Comparative Toxicogenomics Database, through Pathway Commons
Gene-to-gene relations here were derived automatically, often by joining two papers through a shared chemical. They need not mean that one gene acts on the other.

TOMM40L has its expression controlled by NOG [PMID 27188386]; PPARA [PMID 19710929].
TOMM40L is affected by 2,2',4,4'-Tetrabromodiphenyl ether [PMID 19095052]; Copper [PMID 20971185]; acrolein [PMID 32699268]; acrylamide [PMID 32763439]; aflatoxin B1 [PMID 27153756]; alpha-pinene [PMID 32699268]; benzo[a]pyrene [PMID 27901495]; carbamazepine [PMID 25979313]; copper(II) sulfate [PMID 19549813]; cyclosporin A [PMID 25562108]; dorsomorphin [PMID 27188386]; lead(0) [PMID 31636367]; ozone [PMID 32699268]; paracetamol [PMID 21420995, 25704631, 29067470, 33387578]; perfluorononanoic acid [PMID 32588087]; phenobarbital [PMID 19159669]; pirinixic acid [PMID 19710929]; sodium arsenite [PMID 29361514, 34032870]; sunitinib [PMID 31533062]; trichostatin A [PMID 28542535]; urethane [PMID 28818685]; valproic acid [PMID 23179753, 25979313, 26272509, 27188386, 29154799]; volatile organic compound [PMID 32699268].